EC 2.7.1.32: choline kinase (BRENDA) (part 6 of 7)
Reaction: ATP + choline = ADP + phosphocholine

Protein in Streptococcus pneumoniae: pck (Q8DPI4) [Wang 2015, Zimmerman 2019, Zimmerman 2020]
Natural substrates and products in Streptococcus pneumoniae: ATP + choline -> ADP + phosphocholine [Wang 2015, Zimmerman 2019, Zimmerman 2020]
Metals and ions in Streptococcus pneumoniae: Mg2+ (dependent on) [Wang 2015]; Mg2+ (required) [Zimmerman 2019, Zimmerman 2020]
Inhibitors (-) in Streptococcus pneumoniae: EDTA (about 10% residual activity at 5 mM) [Wang 2015]; hemicholinium-3 (HC-3, HC-3 competes with the Cho substrate by directly displacing it from the active site of hChoK. Hemocholinium-3 blocks cell division, reduces LTA production, distorts the cell wall, and inhibits sChoK activity) [Zimmerman 2019]; MN58b (dysregulates the production of LTA, distorts the cell wall, and affects cell sensitivity to deoxycholate induced autolysis) [Zimmerman 2019]; repurposing of drugs known to inhibit the human isoform of ChoK (hChoK), is a promising strategy for blocking the growth of Streptococcus pneumoniae cells and inhibiting the activity of the Streptococcus pneumoniae isoform of ChoK (sChok), with downstream physiological effects on the cell wall [Zimmerman 2019]; RSM-932A (dysregulates the production of LTA, distorts the cell wall, and affects cell sensitivity to deoxycholate induced autolysis) [Zimmerman 2019]; 1,1'-[butane-1,4-diylbis[(4,1-phenylene)methylene]]bis[4-(dimethylamino)pyridin-1-ium] (MN58b, mixed inhibition type with both choline and ATP) [Zimmerman 2020]; 1,1'-[[1,1'-biphenyl]-4,4'-diylbis(methylene)]bis[4-[(4-chlorophenyl)(methyl)amino]quinolin-1-ium] (RSM-932A, mixed inhibition type with choline, non-competitive with ATP) [Zimmerman 2020]; hemicholinium-3 (HC-3, MIC is 5.4 mM) [Zimmerman 2020]; docking of MN58b and RSM-932A onto sChoK, overview. MN58b and RSM-932A fit into the active site of sChoK in a differential manner. In enzymatic assays with Streptoccocus pneumoniae extracts MN58b is still an inhibitor, while RSM-932A becomes an agonist [Zimmerman 2020]
Ki in Streptococcus pneumoniae: inhibition kinetics and MIC values [Zimmerman 2020]; 0.0106 mM for 1,1'-[[1,1'-biphenyl]-4,4'-diylbis(methylene)]bis[4-[(4-chlorophenyl)(methyl)amino]quinolin-1-ium] (recombinant enzyme, pH 8.0, 25°C, versus choline) [Zimmerman 2020]; 0.0358 mM for 1,1'-[[1,1'-biphenyl]-4,4'-diylbis(methylene)]bis[4-[(4-chlorophenyl)(methyl)amino]quinolin-1-ium] (recombinant enzyme, pH 8.0, 25°C, versus ATP) [Zimmerman 2020]; 0.124 mM for 1,1'-[butane-1,4-diylbis[(4,1-phenylene)methylene]]bis[4-(dimethylamino)pyridin-1-ium] (recombinant enzyme, pH 8.0, 25°C, versus choline) [Zimmerman 2020]; 0.182 mM for 1,1'-[butane-1,4-diylbis[(4,1-phenylene)methylene]]bis[4-(dimethylamino)pyridin-1-ium] (recombinant enzyme, pH 8.0, 25°C, versus ATP) [Zimmerman 2020]
IC50 in Streptococcus pneumoniae: 0.0005 mM for RSM-932A (pH and temperature not specified in the publication) [Zimmerman 2019]; 0.197 mM for MN58b (pH and temperature not specified in the publication) [Zimmerman 2019]; 2.7 mM for hemicholinium-3 (pH and temperature not specified in the publication) [Zimmerman 2019]; 2.7 mM for hemicholinium-3 (recombinant enzyme, pH 8.0, 25°C) [Zimmerman 2020]
KM in Streptococcus pneumoniae: 0.15 mM for choline (at pH 8.0 and 37°C) [Wang 2015]; steady-state kinetics [Zimmerman 2020]; 0.13 mM for choline (recombinant enzyme, pH 8.0, 25°C) [Zimmerman 2020]
kcat in Streptococcus pneumoniae: 5.1 s-1 for choline (at pH 8.0 and 37°C) [Wang 2015]; 3.14 s-1 for choline (recombinant enzyme, pH 8.0, 25°C) [Zimmerman 2020]
kcat/KM in Streptococcus pneumoniae: 33.3 mM-1 s-1 for choline (at pH 8.0 and 37°C) [Wang 2015]; 24.15 mM-1 s-1 for choline (recombinant enzyme, pH 8.0, 25°C) [Zimmerman 2020]
Function in Streptococcus pneumoniae: malfunction (the LTA pathway is disrupted via inhibition of sChoK with strong downstream physiological consequences affecting cell growth) [Zimmerman 2019]; metabolism (the sChoK enzyme is an element of the pathway that mediates the production of teichoic acids via the intermediary CDP-choline. The elements of this pathway are expressed via thelic gene locus. The LicB gene expresses a Cho transporter, which collects Cho from the external environment. LicA codes for sChoK which phosphorylates Cho into PCho. LicC is a gene coding for cytidylyl transferase which converts PCho into CDP-choline) [Zimmerman 2019]; sequence comparison of Streptococcus pneumoniae and human enzymes, overview [Zimmerman 2019]; physiological function (choline kinase (ChoK) phosphorylates choline into phosphocholine. Phosphocholine is important because it a precursor molecule that is utilized in the production of two types of teichoic acids, lipoteichoic acid (LTA) and cell wall teichoic acid (CTA). sChoK plays a role in the growth and pathogenesis for humans of Gram-positive bacterium Streptococcus pneumoniae. In Streptococcus pneumoniae, both acids consist of the same types of polysaccharides but LTA is attached to a lipid and embedded in the cell membrane, and CTA is attached to the peptidoglycan molecules in the cell wall. LTA is an important virulence factor and LTA production has been validated as a drug target) [Zimmerman 2019]; malfunction (choline kinase inhibitor MN58b sensitizes Streptococcus pneumoniae cells to autolysis while inhibitor RSM-932A does not. MN58b and RSM-932A do not provoke or prevent autolysis. Effect of the drugs on LTA production, overview. MN58b but not RSM-932A causes deformation of the Streptococcus pneumoniae cell wall) [Zimmerman 2020]; metabolism (the sChoK enzyme is an element of the pathway that mediates the decoration of teichoic acids with PCho via the intermediary CDP-choline) [Zimmerman 2020]; physiological function (the choline kinase of S. pneumoniae (sChoK) is an essential enzyme. Choline kinase (ChoK) phosphorylates choline into phosphocholine. Phosphocholine is important because it a precursor molecule that is utilized in the production of two types of teichoic acids, lipoteichoic acid (LTA) and cell wall teichoic acid (CTA). sChoK plays a role in the growth and pathogenesis for humans of Gram-positive bacterium Streptococcus pneumoniae. In Streptococcus pneumoniae, both acids consist of the same types of polysaccharides but LTA is attached to a lipid and embedded in the cell membrane, and CTA is attached to the peptidoglycan molecules in the cell wall. LTA is an important virulence factor and LTA production has been validated as a drug target) [Zimmerman 2020]
Localisation in Streptococcus pneumoniae: cytoplasm [Wang 2015]
Variants in Streptococcus pneumoniae: D167A (the mutant shows about 14% activity compared to the wild type enzyme) [Wang 2015]; T29A (the mutant shows about 10% activity compared to the wild type enzyme) [Wang 2015]; T29S (the mutant shows slightly increased activity compared to the wild type enzyme) [Wang 2015]
pH optimum in Streptococcus pneumoniae: 8 [Wang 2015]; 8 (assay at) [Zimmerman 2020]
Temperature optimum in Streptococcus pneumoniae: 25 °C (assay at) [Zimmerman 2020]
Crystal structure in Streptococcus pneumoniae: native and selenomethionine-labelled enzyme, hanging drop vapor diffusion method, using 0.1M HEPES, pH 7.5, 1.2 M sodium citrate and 4% (v/v) glycerol [Wang 2015]
Cloning in Streptococcus pneumoniae: expressed in Escherichia coli BL21(DE3) cells [Wang 2015]; gene licA, sequence comparison of Streptococcus pneumoniae and human enzymes, overview [Zimmerman 2019]; gene licA, recombinant expression of enzyme sChoK in Escherichia coli strain BL21(DE3) [Zimmerman 2020]
Purification in Streptococcus pneumoniae: Ni-NTA column chromatography and Superdex 200 gel filtration [Wang 2015]; recombinant enzyme sChoK from Escherichia coli strain BL21(DE3) [Zimmerman 2020]
Names used in Streptococcus pneumoniae: LicA [Wang 2015, Zimmerman 2019, Zimmerman 2020]; chbA [Zimmerman 2019, Zimmerman 2020]; ChoK [Zimmerman 2019, Zimmerman 2020]; sChoK [Zimmerman 2019, Zimmerman 2020]

Protein in Plasmodium falciparum: clone NF-54 and wild type [Choubey 2007]; clone NF54 [Choubey 2006]; Q8IM71 [Torretta 2020]
Natural substrates and products in Plasmodium falciparum: choline + ATP -> phosphocholine + ADP (choline kinase may have a regulatory role in phosphatidylcholine biosynthesis) [Choubey 2007]; ATP + choline -> ADP + phosphocholine [Torretta 2020]
Substrates and products in Plasmodium falciparum: ATP + choline -> ADP + phosphocholine [Choubey 2007, Torretta 2020]; ATP + choline -> ADP + O-phosphocholine [Choubey 2006]; ATP + ethanolamine -> ADP + ethanolamine phosphate (can not phosphorylate ethanolamine efficiently) [Choubey 2006]
Cofactors in Plasmodium falciparum: ATP [Choubey 2007, Choubey 2006]
Metals and ions in Plasmodium falciparum: MgCl2 (assay at) [Choubey 2007]; Mg2+ required, enzyme binding structure analysis. The ADP molecule also participates in the coordination of two magnesium ions [Torretta 2020]
Inhibitors (-) in Plasmodium falciparum: H-89 (no activity on choline kinase at 5 mM ATP, decreasing the ATP concentration to 100 microM has no effect on choline kinase) [Choubey 2007]; HC-3 (poor inhibition of 16% and 18% is observed at 50 microM and 150 microM, respectively, at both 100 and 250 microM choline) [Choubey 2007]; hemicholinium-3 (poor inhibition of 16% and 18% at 0.050 mM and 0.15 mM, respectively, not significantly inhibited by hemicholinium-3 up to 0.025 mM) [Choubey 2007]; hexadecyltrimethylammonium bromide (60% inhibition at 0.1 mM; HDTAB, structural resemblance to hexadecylphosphocholine, exhibits an antimalarial effect and inhibits choline kinase in a dose-dependent manner. For purified protein: 60% inhibition at 100 microM (in presence of 250 microM choline), 60% inhibition at 50 microM (in presence of 100 microM choline). HDTAB may compete with choline for the choline binding site of choline kinase and may offer competitive inhibition with respect to choline. The concentration of HDTAB required to inhibit Plasmodium falciparum growth by 62% was 10times lower than the concentration required to inhibit purified choline kinase by 60% in vitro) [Choubey 2007]; ethanolamine (poor inhibitor) [Choubey 2006]; phosphocholine (40% and 66% inhibition at 2.5 mM and 10 mM, respectively) [Choubey 2006]
Ki in Plasmodium falciparum: 3.45 mM for phosphocholine (in 100 mM Tris/HCl, 6 mM MgCl2, 5 mM ATP, pH 8.8, at 37°C) [Choubey 2006]; 5.5 mM for ethanolamine (in 100 mM Tris/HCl, 6 mM MgCl2, 5 mM ATP, pH 8.8, at 37°C) [Choubey 2006]
KM in Plasmodium falciparum: 0.145 mM for choline (in 100 mM Tris/HCl, 6 mM MgCl2, 5 mM ATP, pH 8.8, at 37°C) [Choubey 2006]; 2.5 mM for ATP (in 100 mM Tris/HCl, 6 mM MgCl2, 5 mM ATP, pH 8.8, at 37°C) [Choubey 2006]; 5 mM for ethanolamine (in 100 mM Tris/HCl, 6 mM MgCl2, 5 mM ATP, pH 8.8, at 37°C) [Choubey 2006]
Function in Plasmodium falciparum: malfunction selective inhibition of the enzyme and the Kennedy pathway leads to the parasite arrest and eradication [Torretta 2020]; metabolism within the Kennedy pathway, the Plasmodium falciparum choline kinase (PfChoK) has a central role in the biosynthesis of phosphatidylcholine. Plasmodium falciparum plasma membrane is mainly composed by phosphatidylcholine (PC) and phosphatidylethanolamine (PE), which represent 40-50% and 35-40% of the total phospholipid content, respectively Plasmodium falciparum [Torretta 2020]; substrate binding structure analysis, overview [Torretta 2020]
Localisation in Plasmodium falciparum: cytosol [Choubey 2006]
Source tissue in Plasmodium falciparum: cell culture (clone NF-54) [Choubey 2007]; parasites isolated from infected human erythrocytes [Choubey 2007]
Molecular weight in Plasmodium falciparum: 52200 Da (calculated from amino acid sequence) [Choubey 2006]; 56000 Da (SDS-PAGE, recombinant protein) [Choubey 2006]
pH optimum in Plasmodium falciparum: 8.8 (assay at) [Choubey 2007]; 8.8 [Choubey 2006]
Temperature optimum in Plasmodium falciparum: 37 °C (assay at) [Choubey 2007]
Crystal structure in Plasmodium falciparum: purified recombinat His6-tagged choline kinase in apoform and in ADP-bound form, hanging drop vapor diffusion method, mixing of 0.001 ml of 10 mg/ml protein solution with 0.001 ml of reservoir solution, and equilibration against 0.5 ml reservoir solution, containing 16% v/v PEG 8000, 0.2 M NaCl, 0.1 M HEPES, pH 7.5, 2 mM Tris(2-carboxyethyl)phosphine (TCEP), and 4 mM MgCl2 for the apoform crystals, and the same composition with 2 mM ADP for the complex crystals, at room temperature, X-ray diffraction structrue determination and analysis at 2.0-2.2 A resolution, molecular replacement and model building using the PDB ID 3FI8 structure as starting model [Torretta 2020]
Cloning in Plasmodium falciparum: expressed in Escherichia coli [Choubey 2007, Choubey 2006]; The RT-PCR-amplified PfCK gene is cloned in pRSET-C, an Escherichia coli expression vector. The host strain is optimized [Choubey 2007]; recombinant expression of N-terminally His6-tagged enzyme in Escherichia coli strain BL21(DE3) Star [Torretta 2020]
Purification in Plasmodium falciparum: Ni-nitrilotriacetic acid agarose affinity and gel filtration [Choubey 2007]; overexpressed PfCK protein is purified to homogeneity using Ni-nitrilotriacetic acid agarose affinity and gel filtration chromatography [Choubey 2007]; Ni-NTA agarose resin column chromatography and 300SW gel filtration [Choubey 2006]; recombinant N-terminally His6-tagged enzyme from Escherichia coli strain BL21(DE3) Star by nickel affinity chromatography and gel filtration [Torretta 2020]
Application in Plasmodium falciparum: drug development targeting the parasite lipid metabolism and choline kinase for pharmacological action constitutes an effective way of dealing with the spreading of the disease and with conventional therapy-resistant strains [Torretta 2020]
Names used in Plasmodium falciparum: ATP:choline phosphotransferase [Choubey 2007]; choline kinase [Choubey 2007]; CK [Choubey 2007]; PfCK [Choubey 2007, Choubey 2006]; PfChoK [Torretta 2020]

Protein in Arabidopsis thaliana: ecotype Columbia [Tasseva 2004]; At1g74320 (Q8L518), CK1 (Q9M9H6), At4g09760 (Q9SZ92) [Lin 2019]
Natural substrates and products in Arabidopsis thaliana: ATP + choline -> ADP + O-phosphocholine (initial step of the Kennedy pathway, that yields phosphatidylcholine as final product, increased activity under salt stress and cold conditions) [Tasseva 2004]; ATP + choline -> ADP + phosphocholine [Lin 2019]
Substrates and products in Arabidopsis thaliana: ATP + choline -> ADP + O-phosphocholine [Tasseva 2004]; detection via quantitative TLC [Lin 2019]
Metals and ions in Arabidopsis thaliana: Mg2+ (required) [Lin 2019]
Function in Arabidopsis thaliana: evolution (in Arabidopsis thaliana, the CEK family consists of four isoforms. Isozymes in this family may phosphorylate choline (Cho kinase, EC 2.7.1.32) or ethanolamine (Etn kinase, EC 2.7.1.82) in the presence of ATP and magnesium ions, producing phosphocholine (PCho) or phosphoethanolamine (PEtn), respectively) [Lin 2019]; malfunction (under tunicamycin (Tm) treatment, seedling growth is retarded in mutants cek2-1, cek3-1 and wild-type, mutant cek1-1 exhibits severe growth defects. The expression of the other CEK isoforms (CEK2, CEK3, and CEK4) does not change significantly in either wild-type or cek1-1 before and after Tm treatment) [Lin 2019]; malfunction (upon tunicamycin-induced ER stress, a null mutant of CEK1 shows hypersensitive phenotype in seedlings, albeit with no enhanced choline kinase activity. Analysis of the hypersensitive phenotype of a cek1 mutant under tunicamycin-induced endoplasmic reticulum stress. Under tunicamycin (Tm) treatment, seedling growth is retarded in mutants cek2-1, cek3-1 and wild-type, mutant cek1-1 exhibits severe growth defects. The expression of the other CEK isoforms (CEK2, CEK3, and CEK4) does not change significantly in either wild-type or cek1-1 before and after Tm treatment) [Lin 2019]; analysis of Cho-containing compounds in seedlings by ESI-LC-MS [Lin 2019]; analysis of choline-containing compounds in seedlings by ESI-LC-MS [Lin 2019]; physiological function (choline kinase catalyzes the initial reaction step of choline metabolism that produces phosphocholine, a prerequisite for the biosynthesis of a primary phospholipid phosphatidylcholine) [Lin 2019]; physiological function (choline kinase catalyzes the initial reaction step of choline metabolism that produces phosphocholine, a prerequisite for the biosynthesis of a primary phospholipid phosphatidylcholine. Arabidopsis thaliana choline/ethanolamine kinase 1 (CEK1) encodes functional CEK that prefers choline than ethanolamine as a substrate in vitro and affects contents of choline and phosphocholine but not phosphatidylcholine in vivo. CEK1 is a primary endoplasmic reticulum-localized choline kinase in vivo that is required for ER stress tolerance possibly through the modulation of choline metabolites) [Lin 2019]
Localisation in Arabidopsis thaliana: cytosol [Tasseva 2004]; endoplasmic reticulum [Lin 2019]
Source tissue in Arabidopsis thaliana: CEK1 is preferentially expressed in vegetative tissue, with roots as the primary tissue for the expression [Lin 2019]; root (CEK1 is highly expressed in the root tips of germinating seedlings at days 1-4) [Lin 2019]; seedling [Lin 2019]; seedling (CEK1 is highly expressed in the root tips of germinating seedlings at days 1-4) [Lin 2019]
Variants in Arabidopsis thaliana: moe (construction of isozyme mutants cek1-1, cek2-1, and cek3-1, and seedling phenotype of the Arabidopsis thaliana cek1-1, cek2-1, and cek3-1 mutants in response to tunicamycin (Tm)-induced endoplasmic reticulum (ER) stress, overview) [Lin 2019]; moe (construction of isozyme mutants cek1-1, cek2-1, and cek3-1, and seedling phenotype of the Arabidopsis thaliana cek1-1, cek2-1, and cek3-1 mutants in response to tunicamycin (Tm)-induced endoplasmic reticulum (ER) stress,overview) [Lin 2019]
pH optimum in Arabidopsis thaliana: 7.5 (assay at) [Lin 2019]
Temperature optimum in Arabidopsis thaliana: 30 °C (assay at) [Lin 2019]
Cloning in Arabidopsis thaliana: gene CK1, recombinant overexpression in Arabidopsis thaliana plants via Agrobacterium tumefaciens-mediated transformation, quantitative RT-PCR enzyme expression analysis at normal or tunicamycin (Tm)-induced endoplasmic reticulum (ER) stress conditions [Lin 2019]; locus At1g74320, recombinant overexpression in Arabidopsis thaliana plants via Agrobacterium tumefaciens-mediated transformation, quantitative RT-PCR enzyme expression analysis at normal or tunicamycin (Tm)-induced endoplasmic reticulum (ER) stress conditions [Lin 2019]; locus At4g09760, recombinant overexpression in Arabidopsis thaliana plants via Agrobacterium tumefaciens-mediated transformation, quantitative RT-PCR enzyme expression analysis at normal or tunicamycin (Tm)-induced endoplasmic reticulum (ER) stress conditions [Lin 2019]
Names used in Arabidopsis thaliana: CEK1 [Lin 2019]; CEK2 [Lin 2019]; CEK3 [Lin 2019]; choline/ethanolamine kinase 1 [Lin 2019]; choline/ethanolamine kinase 2 [Lin 2019]; choline/ethanolamine kinase 3 [Lin 2019]; CK1 [Lin 2019]; CK2 [Lin 2019]; CK3 [Lin 2019]; ER-localized Cho kinase [Lin 2019]

Protein in Trypanosoma brucei: protozoan parasite which causes African sleeping sickness [Gibellini 2008]
Natural substrates and products in Trypanosoma brucei: choline + ATP -> O-phosphocholine + ADP (first step in the biosynthesis of the glycerophospholipid glycerophosphocholine) [Gibellini 2008]; ethanolamine + ATP -> O-phosphoethanolamine + ADP (first step in the biosynthesis of the glycerophospholipid glycerophosphoethanolamine) [Gibellini 2008]
Substrates and products in Trypanosoma brucei: diethanolamine + ATP -> ADP + O-phospho-diethanolamine [Gibellini 2008]; Further substrate specificity analysis reveals that TbC/EK2 are able to tolerate various modifications at the amino group, with the exception of a quaternary amine for TbEK1 (choline). The enzyme recognizes analogues with substituents on C-2, but substitutions on C-1 and elongations of the carbon chain are not well tolerate. Secondary and tertiary amino modifications are better than choline. A reduction of activity is seen with the elongation of the carbon chain, but it is not abolished even when increased by an ethylene unit. Modifications at the hydroxy group result in no detectable reactivity. [Gibellini 2008]; N,N-diethylethanolamine + ATP -> ADP + O-phospho-N-diethylethanolamine [Gibellini 2008]; N,N-dimethylethanolamine + ATP -> ADP + O-phospho-N,N-dimethylethanolamine [Gibellini 2008]; N-ethylethanolamine + ATP -> ADP + O-phospho-N-ethylethanolamine [Gibellini 2008]; N-methylethanolamine + ATP -> ADP + O-phospho-N-methylethanolamine [Gibellini 2008]
Cofactors in Trypanosoma brucei: ATP [Gibellini 2008]
Activators (+) in Trypanosoma brucei: isopropyl-beta-D-thiogalactoside (recombinant protein expression is induced with 1 mM) [Gibellini 2008]
KM in Trypanosoma brucei: 0.0206 mM for ATP [Gibellini 2008]; 0.0314 mM for choline [Gibellini 2008]; 2.56 mM for ethanolamine [Gibellini 2008]
kcat in Trypanosoma brucei: 12.91 s-1 for choline (pH 7.8, 37°C, assay with recombinantly expressed enzyme) [Gibellini 2008]
Specific activity in Trypanosoma brucei: 10.67 µmol/min/mg (2 microgram of purified protein is incubated with a reaction mixture of 100 mM MOPS (pH 7.8), 6 mM MgCl2 and 5 mM ATP, with either 2 mM ethanolamine and 200 nanoCi of [3H]ethanolamine or 2 mM choline and 200 nanoCi of (3H)choline at 37°C for 20 min and quenched by boiling at 100°C for 5 min. Substrates and products are separated by high-performance TLC using silica 60 plates with methanol/0.6% NaCl/ammonium hydroxide as solvent. Radiolabelled species are detected by fluorography at -70°C.) [Gibellini 2008]
Source tissue in Trypanosoma brucei: cell culture (strainn 427 is used for isolation of RNA) [Gibellini 2008]
Subunits in Trypanosoma brucei: dimer (Elution from the gel-filtration column shows that TbC/EK2 exhibited a dimeric state in solution.) [Gibellini 2008]
Molecular weight in Trypanosoma brucei: 72610 Da (determined by MALDI-TOF-MS) [Gibellini 2008]
pH optimum in Trypanosoma brucei: 7.8 (The pH optimum is assessed by measuring choline kinase activities at various pH values from pH 5.0 to pH 9.0) [Gibellini 2008]
Cloning in Trypanosoma brucei: molecular cloning and recombinant expression in Escherichia coli strains DH5alpha, XL-1 blue and TOP10. BL21-Gold(DE3) is used for protein overexpression, RNA from bloodstream form of Trypanosoma brucei is used for cDNA synthesis. [Gibellini 2008]
Purification in Trypanosoma brucei: cleared lysate is applied to a HisTrap column column pre-loaded with Ni2+. Unbound proteins are removed by washing the column with 50 mM Tris/HCl, pH 8.0, 300 mM NaCl and 10 mM imidazole, whereas TbC/EK1 and TbC/EK2 are eluted with an imidazole gradient in the same buffer. Fractions containing TbC/EK1 or TbC/EK2 are pooled, dialysed against 50 mM Tris/HCl and 300 mM NaCl and purified further through a Superdex 200 16/60 gel-filtration column. [Gibellini 2008]
Names used in Trypanosoma brucei: choline kinase [Gibellini 2008]; choline/ethanolamine kinase 2 [Gibellini 2008]; TbC/EK2 [Gibellini 2008]

Protein in Leishmania infantum: LINJ_35_1480 (A4IB50) [Pulido 2017]
Substrates and products in Leishmania infantum: ATP + choline -> ADP + O-phosphocholine (the catalytic efficiency (Vmax/Km) using choline as substrate is 2000fold greater than the efficiency using ethanolamine as substrate) [Pulido 2017]; ATP + ethanolamine -> ADP + O-phosphoethanolamine [Pulido 2017]
Metals and ions in Leishmania infantum: Mg2+ (11 mM used in assay conditions) [Pulido 2017]
Inhibitors (-) in Leishmania infantum: N,N,N-trimethyl-N-(5,5-diphenylpent-4-en-1-yl)ammonium iodide [Pulido 2017]; N,N,N-trimethyl-N-(6,6-diphenylhex-5-en-1-yl)ammonium iodide [Pulido 2017]; N-iodomethyl-N,N-dimethyl-N-(4,4-diphenylbut-3-en-1-yl)ammonium iodide [Pulido 2017]; N-iodomethyl-N,N-dimethyl-N-(5,5-diphenylpent-4-en-1-yl)ammonium iodide [Pulido 2017]; N-iodomethyl-N,N-dimethyl-N-(6,6-diphenylhex-5-en-1-yl)ammonium iodide [Pulido 2017]; N-iodomethylcholine iodide [Pulido 2017]
KM in Leishmania infantum: 0.089 mM for choline (at pH 9.0 and 37°C) [Pulido 2017]; 75 mM for ethanolamine (at pH 9.0 and 37°C) [Pulido 2017]
Source tissue in Leishmania infantum: promastigote [Pulido 2017]
Subunits in Leishmania infantum: x * 79000, SDS-PAGE [Pulido 2017]
pH optimum in Leishmania infantum: 9 [Pulido 2017]
Storage in Leishmania infantum: -20°C, 50 mM Tris and 50 mM glycine pH 9.0, 24 h, 30-50% loss of activity [Pulido 2017]; -80°C, 50 mM Tris and 50 mM glycine pH 9.0, with or without freeze drying, 24 h, about 50% loss of activity [Pulido 2017]; 4°C, 50 mM Tris and 50 mM glycine pH 9.0, 24 h, no loss of activity [Pulido 2017]
Cloning in Leishmania infantum: expressed in Escherichia coli BL21(DE3) cells [Pulido 2017]
Purification in Leishmania infantum: Ni-NTA resin column chromatography [Pulido 2017]
Names used in Leishmania infantum: LinfC/EK35 (the enzyme has choline kinase and ethanolamine kinase activities) [Pulido 2017]

Protein in Plasmodium falciparum 3D7: Q8IM71 [Alberge 2010]
Substrates and products in Plasmodium falciparum 3D7: choline + ATP -> O-phosphocholine + ADP [Alberge 2010]
Inhibitors (-) in Plasmodium falciparum 3D7: 2-amino-1-butanol [Alberge 2010]; hemicholinium-3 [Alberge 2010]; SAR97276 [Alberge 2010]
Ki in Plasmodium falciparum 3D7: 0.9 mM for SAR97276 (calculated from Dixon analysis) [Alberge 2010]; 1.03 mM for SAR97276 (calculated from Lineweaver-Burk analysis) [Alberge 2010]
IC50 in Plasmodium falciparum 3D7: 0.22 mM for hemicholinium-3 (endogenous enzyme) [Alberge 2010]; 0.52 mM for SAR97276 (endogenous enzyme) [Alberge 2010]; 0.58 mM for hemicholinium-3 (recombinant enzyme) [Alberge 2010]; 1.12 mM for SAR97276 (recombinant enzyme) [Alberge 2010]; 3.2 mM for 2-amino-1-butanol (endogenous enzyme) [Alberge 2010]
KM in Plasmodium falciparum 3D7: for ethanolamine (above 500 mM) [Alberge 2010]; 0.1353 mM for choline (recombinant protein) [Alberge 2010]
Specific activity in Plasmodium falciparum 3D7: 62.2 micromol/min/mg for ethanolamine [Alberge 2010]; 10.8 µmol/min/mg (recombinant protein) [Alberge 2010]
Subunits in Plasmodium falciparum 3D7: monomer (1 * 52000, gel filtration) [Alberge 2010]
Molecular weight in Plasmodium falciparum 3D7: 52000 Da (1 * 52000, gel filtration) [Alberge 2010]
Cloning in Plasmodium falciparum 3D7: His-tag, expressed in Escherichia coli BL21(DE3)-pRIL [Alberge 2010]
Names used in Plasmodium falciparum 3D7: choline kinase [Alberge 2010]

Protein in Cuscuta reflexa: studied in [Setty 1972]
Substrates and products in Cuscuta reflexa: ATP + choline -> ADP + O-phosphocholine [Setty 1972]; GTP + choline -> GDP + choline phosphate (at 50% of the activity with ATP) [Setty 1972]; UTP + choline -> UDP + choline phosphate (at 20% of the activity with ATP) [Setty 1972]
Metals and ions in Cuscuta reflexa: Na+ (8.7-35 mM: slight activation, 70 mM: inactivation) [Setty 1972]
Inhibitors (-) in Cuscuta reflexa: ADP [Setty 1972]; AMP [Setty 1972]; ATP (at 4.9 mM and 8.0 mM 30% inhibition; optimum concentration: 3.2-4.0 mM) [Setty 1972]; methionine [Setty 1972]; NaCl (8.7-35 mM: slight activation, 70 mM: inactivation) [Setty 1972]; phosphorylcholine [Setty 1972]; serine [Setty 1972]
Specific activity in Cuscuta reflexa: 17.9 µmol/min/mg [Setty 1972]
Localisation in Cuscuta reflexa: mitochondrion [Setty 1972]
pH optimum in Cuscuta reflexa: 8.5 [Setty 1972]
pH range in Cuscuta reflexa: 7.5-9 (pH 7.5: about 30% of maximum activity, pH 9.0: about 45% of maximum activity) [Setty 1972]
Temperature optimum in Cuscuta reflexa: 30 °C (assay at) [Setty 1972]
Storage in Cuscuta reflexa: -18°C, enzyme kept frozen for 3 h and thawed, 15 min in contact with ice, complete inactivation, cannot be reactivated [Setty 1972]

Protein in Toxoplasma gondii: studied in [Sampels 2012]
Substrates and products in Toxoplasma gondii: ATP + choline -> ADP + phosphocholine [Sampels 2012]; ATP + dimethylethanolamine -> ADP + phosphodimethylethanolamine [Sampels 2012]; ATP + ethanolamine -> ADP + phosphoethanolamine [Sampels 2012]
Inhibitors (-) in Toxoplasma gondii: dimethylethanolamine [Sampels 2012]
KM in Toxoplasma gondii: 0.77 mM for choline (in 100 mM Tris-HCl (pH 8.5), at 37°C) [Sampels 2012]; 0.94 mM for dimethylethanolamine (in 100 mM Tris-HCl (pH 8.5), at 37°C) [Sampels 2012]
Function in Toxoplasma gondii: malfunction (the parasite compensates for the loss of full-length enzyme by two potential 53- and 44 kDa isoforms) [Sampels 2012]
Localisation in Toxoplasma gondii: cytosol [Sampels 2012]
Source tissue in Toxoplasma gondii: tachyzoite [Sampels 2012]
Subunits in Toxoplasma gondii: x * 44000, the parasite has two potential 53000 and 44000 Da isoforms, SDS-PAGE [Sampels 2012]; x * 53000, the parasite has two potential 53000 and 44000 Da isoforms, SDS-PAGE [Sampels 2012]; x * 70000, full-length enzyme, SDS-PAGE [Sampels 2012]
Molecular weight in Toxoplasma gondii: 44000 Da (x * 44000, the parasite has two potential 53000 and 44000 Da isoforms, SDS-PAGE) [Sampels 2012]; 53000 Da (x * 53000, the parasite has two potential 53000 and 44000 Da isoforms, SDS-PAGE) [Sampels 2012]; 70000 Da (x * 70000, full-length enzyme, SDS-PAGE) [Sampels 2012]
Cloning in Toxoplasma gondii: expressed in Escherichia coli Rosetta cells and in Saccharomyces cerevisiae KS106 cells [Sampels 2012]
Purification in Toxoplasma gondii: Ni-NTA column chromatography [Sampels 2012]

References:
[Setty 1972] Setty, P.N.; Krishnan, P.S. Choline kinase in Cuscuta reflexa (1972), Biochem. J., 126, 313-324.
[Tasseva 2004] Tasseva, G.; Richard, L.; Zachowski, A. Regulation of phosphatidylcholine biosynthesis under salt stress involves choline kinases in Arabidopsis thaliana (2004), FEBS Lett., 566, 115-120.
[Choubey 2007] Choubey, V.; Maity, P.; Guha, M.; Kumar, S.; Srivastava, K.; Puri, S.K.; Bandyopadhyay, U. Inhibition of Plasmodium falciparum choline kinase by hexadecyltrimethylammonium bromide: a possible antimalarial mechanism (2007), Antimicrob. Agents Chemother., 51, 696-706.
[Choubey 2006] Choubey, V.; Guha, M.; Maity, P.; Kumar, S.; Raghunandan, R.; Maulik, P.R.; Mitra, K.; Halder, U.C.; Bandyopadhyay, U. Molecular characterization and localization of Plasmodium falciparum choline kinase (2006), Biochim. Biophys. Acta, 1760, 1027-1038.
[Gibellini 2008] Gibellini, F.; Hunter, W.N.; Smith, T.K. Biochemical characterization of the initial steps of the Kennedy pathway in Trypanosoma brucei: the ethanolamine and choline kinases (2008), Biochem. J., 415, 135-144.
[Alberge 2010] Alberge, B.; Gannoun-Zaki, L.; Bascunana, C.; Tran van Ba, C.; Vial, H.; Cerdan, R. Comparison of the cellular and biochemical properties of Plasmodium falciparum choline and ethanolamine kinases (2010), Biochem. J., 425, 149-158.
[Sampels 2012] Sampels, V.; Hartmann, A.; Dietrich, I.; Coppens, I.; Sheiner, L.; Striepen, B.; Herrmann, A.; Lucius, R.; Gupta, N. Conditional mutagenesis of a novel choline kinase demonstrates plasticity of phosphatidylcholine biogenesis and gene expression in Toxoplasma gondii (2012), J. Biol. Chem., 287, 16289-16299.
[Wang 2015] Wang, L.; Jiang, Y.L.; Zhang, J.R.; Zhou, C.Z.; Chen, Y. Structural and enzymatic characterization of the choline kinase LicA from Streptococcus pneumoniae (2015), PLoS ONE, 10, e0120467.
[Torretta 2020] Torretta, A.; Lopez-Cara, L.; Parisini, E. Crystal structure of the apo and the adp-bound form of choline kinase from Plasmodium falciparum (2020), Crystals, 10, 1-13 .
[Zimmerman 2019] Zimmerman, T.; Lacal, J.C.; Ibrahim, S.A. Choline kinase emerges as a promising drug target in Gram-positive bacteria (2019), Front. Microbiol., 6, 2146 .
[Lin 2019] Lin, Y.C.; Kanehara, K.; Nakamura, Y. Arabidopsis CHOLINE/ETHANOLAMINE KINASE 1 (CEK1) is a primary choline kinase localized at the endoplasmic reticulum (ER) and involved in ER stress tolerance (2019), New Phytol., 223, 1904-1917 .
[Zimmerman 2020] Zimmerman, T.; Chasten, V.; Lacal, J.C.; Ibrahim, S.A. Identification and validation of novel and more effective choline kinase inhibitors against Streptococcus pneumoniae (2020), Sci. Rep., 10, 15418 .
[Pulido 2017] Pulido, S.A.; Nguyen, V.H.; Alzate, J.F.; Cedeno, D.L.; Makurath, M.A.; Rios-Vasquez, A.; Duque-Benitez, S.M.; Jones, M.A.; Robledo, S.M.; Friesen, J.A. Insights into the phosphatidylcholine and phosphatidylethanolamine biosynthetic pathways in Leishmania parasites and characterization of a choline kinase from Leishmania infantum (2017), Comp. Biochem. Physiol. B, 213, 45-54 .